Organisms with evidence: Arabidopsis thaliana
Source: PlantCyc 17.0

Reaction steps:
1. ammonium + L-glutamate + ATP => H+ + L-glutamine + ADP + phosphate (EC 6.3.1.2)
   enzyme: glutamine synthetase [Arabidopsis thaliana], encoded by AT1G66200, AT5G37600, AT3G17820, AT5G16570; located in cytosol; evidence: PMID 14757761. Note: Plants have two types of glutamine synthetase isoenzymes: one located in the cytosol (GS1) and the other in the chloroplast (GS2). The Arabidopsis GS1 is encoded by a small subfamily of five genes, whereas GS2 is encoded by a single gene. GS1 is the major form of glutamine synthetase detected in the root. In leaves, both GS1 and GS2 are abundant. Four genes encoding the cytosolic glutamine synthetase, GLN1;1, GLN1;2, GLN1;3 and GLN1;4 are expressed in the root but in different cell types. GLN1;1 and GLN1;4 have high substrate affinities. GLN1;2 and GLN1;3 have low substrate affinities. GLN1;1 is up-regulated under nitrogen limitation and down-regulated by ammonium excess. GLN1;4 is also up-regulated under nitrogen starvation but in less abundance than GLN1;1. On the other hand, GLN1;2 is up-regulated by ammonium. GLN1;3 is inhibited by a high concentration of glutamate.
   enzyme: glutamine synthetase [Arabidopsis thaliana], encoded by AT5G35630; evidence: PMID 15273293. Note: The enzyme is dual targeted to mitochondria and chloroplasts. Glutamine synthase (GS) activity was detected in highly purified Arabidopsis leaf mitochondria and in purified chloroplasts. The GS activity in light-adapted leaf mitochondrial was 4-fold higher than the leaf GS activity and the mitochondrial GS activity was dark-stable. Furthermore, both mitochondrial and chloroplastic GS activities were shown induced in response to CO2 limitation, a photorespiratory stress. In contrast, GS activity was absent in root mitochondria. All these support a role of the mitochondrial GS in photorespiratory ammonia re-fixation.
   enzyme: cytosolic glutamine synthetase [Solanum lycopersicum], gene not recorded. Note: A novel cytosolic glutamine synthetase was found to be induced in mesophyll tissues of PSt infested or phosphinothricin treated tomato leaves. The possible role for glutamine synthetase in nitrogen mobilization during infection was explored in this study.
   follows step 2
2. 2 ATP + L-glutamine + hydrogen carbonate + H2O => L-glutamate + carbamoyl phosphate + 2 ADP + phosphate + 2 H+ (EC 6.3.5.5)
   no enzyme is linked to this step in the database
3. acetyl-CoA + L-glutamate => N-acetyl-L-glutamate + coenzyme A + H+ (EC 2.3.1.1)
   no enzyme is linked to this step in the database
4. L-glutamate + N-acetyl-L-ornithine => N-acetyl-L-glutamate + L-ornithine (EC 2.3.1.35)
   no enzyme is linked to this step in the database
   follows step 2
5. N-acetyl-L-glutamate + ATP <=> N-acetylglutamyl-phosphate + ADP (EC 2.7.2.8)
   enzyme: acetylglutamate kinase [Arabidopsis thaliana], encoded by AT3G57560
   follows step 3
6. H+ + N-acetylglutamyl-phosphate + NADPH <=> N-acetyl-L-glutamate 5-semialdehyde + NADP+ + phosphate (EC 1.2.1.38)
   no enzyme is linked to this step in the database
7. L-glutamate + N-acetyl-L-glutamate 5-semialdehyde <=> N-acetyl-L-ornithine + 2-oxoglutarate (EC 2.6.1.11)
   enzyme: Acetylornithine aminotransferase, chloroplastic/mitochondrial, encoded by AT1G80600
   follows step 2
8. L-ornithine + carbamoyl phosphate <=> H+ + L-citrulline + phosphate (EC 2.1.3.3)
   enzyme: ornithine carbamoyltransferase [Arabidopsis thaliana], gene not recorded; located in mitochondrion
   enzyme: ornithine carbamoyltransferase [Arabidopsis thaliana], encoded by OTC (AT1G75330); evidence: PMID 10561504. Note: The cDNA encoding for ornithine carbamoyltransferase (OTC) has been identified from a T-DNA-tagged mutant. This mutant is sensitive to ornithine which accumulates due to a partial loss of function of the mutant allele of the OTC gene. The OTC gene overlaps with another, unrelated gene (AUL1), one of the rare cases of gene convergence observed in Arabidopsis thaliana.
9. L-aspartate + L-citrulline + ATP => H+ + L-arginino-succinate + pyrophosphate + AMP (EC 6.3.4.5)
   no enzyme is linked to this step in the database
10. L-arginino-succinate <=> L-arginine + fumarate (EC 4.3.2.1)
   enzyme: argininosuccinate lyase [Arabidopsis thaliana], gene not recorded; evidence: PMID 17651442. Note: The enzymatic activity reversibly converting argininosuccinate to arginine and fumarate, i.e. argininosuccinate lyase (EC 4.3.2.1) has been identified and partially purified from leaves of Arabidopsis thaliana. It has been established that the enzyme is dependent on fumarate and that the forward reaction is favored forming arginine and fumarate.

Genes (8): AT1G66200, AT5G37600, AT5G35630, AT3G17820, AT5G16570, AT3G57560, AT1G80600, OTC

This is the pathway L-arginine biosynthesis II (acetyl cycle)

Identifier: ARGSYNBSUB-PWY
Pathway class: L-arginine Biosynthesis
References: PMID 16122935

Summary:
In bacteria, fungi and plants, arginine is synthesized from ornithine. Ornithine can be formed either from the liner pathway (arginine biosynthesis I (via L-ornithine)), or from the cyclic pathway (depicted here). In the linear pathway, acetylornithine deacetylase (NAOD) is required for releasing ornithine from acetylornithine. NAOD activity has not been reported in plants. In the cyclic pathway, acetylornithine:N-acetylglutamate actyltransferase is required for releasing ornithine from acetylornithine. Arabidopsis homologs have been identified for catalyzing each of the steps in arginine biosynthesis. Yet, none has been demonstrated with enzyme activity experimentally.
